MNXR99701: Fucosyl galactosylgloboside (cho) exchange

Reaction: Fucosyl galactosylgloboside (MNXM163390) [side 1] = Fucosyl galactosylgloboside (MNXM163390) [side 2]
Mass and charge balanced. Transport between compartments.
Compounds:
- Fucosyl galactosylgloboside (MNXM163390; biggM:fucgalgbside_cho)

The same reaction in each source database:
- BiGG EX_fucgalgbside_cho_e (Fucosyl galactosylgloboside (cho) exchange): Fucosyl galactosylgloboside [model boundary] = Fucosyl galactosylgloboside [extracellular]
- BiGG FUCGALGBSIDEte_cho (Fucgalgbside hs transport): Fucosyl galactosylgloboside [extracellular] = Fucosyl galactosylgloboside [cytosol]
- BiGG FUCGALGBSIDEtg_cho (Fucgalgbside hs intracellular transport): Fucosyl galactosylgloboside [Golgi] = Fucosyl galactosylgloboside [cytosol]
